Type: metabolite

Targets:
GPR119 [GPR119] (agonist, full agonist; human)
GPR55 [GPR55] (agonist; pEC50 8.4; human; PMID 17876302)

Ligand: N-palmitoylethanolamine